Receptor: Hhip
Organism: Mus musculus
Protein name: Hedgehog-interacting protein

Ligands in cell-cell communication lists:
1. Ihh (Indian hedgehog protein): listed by Baccin 2020, Cain 2020, CellTalkDB, ConnectomeDB2025, LIANA mouse consensus, NicheNet v1, OmniPath ligrecextra, Skelly 2018; stimulation; secreted ligand; curators' verdict: not expressed; PMID 12569124, 10050855, 11435703
2. Shh (Sonic hedgehog protein): listed by Baccin 2020, Cain 2020, CellTalkDB, ConnectomeDB2025, LIANA mouse consensus, NicheNet v1, OmniPath ligrecextra, Skelly 2018; stimulation; secreted ligand; curators' verdict: not expressed; PMID 15576403, 19561609, 20844013, 12569124, 10050855
3. Dhh (Desert hedgehog protein): listed by Baccin 2020, Cain 2020, ConnectomeDB2025, LIANA mouse consensus, NicheNet v1, OmniPath ligrecextra, Skelly 2018; stimulation; secreted ligand; curators' verdict: scavenger; PMID 10050855, 19561611, 11435703, 19561609